Pathway: acetyl-CoA biosynthesis
Organism: Borrelia hermsii (strain HS1 / DAH)

Class: Metabolic intermediate biosynthesis

Sub-pathway: acetyl-CoA from acetate
Step 1 of 2: Acetate kinase, gene ackA (BH0622), UniProt B2S0W8, EC 2.7.2.1
  acetate + ATP = acetyl phosphate + ADP [RHEA:11352]
  Cofactors: Mg(2+), Mn(2+)
  Location: Cytoplasm
  Function: Catalyzes the formation of acetyl phosphate from acetate and ATP. Can also catalyze the reverse reaction.
  Evidence for the pathway: by sequence model
